Organism: Homo sapiens

Regulation collected from pathway and interaction resources:
- AR (Androgen receptor) regulates transcription of [this gene product] [HTRIdb; PMID 20610535]

Target: GAS8-AS1
Identifier: O95177
Protein name: Uncharacterized protein GAS8-AS1